Possible Homo sapiens genes, matched automatically to the figure's text: AKAP13, AKAP12, RHOA, ROS1

Caption: Regulation of fibrotic signaling pathways by PKA and AKAPs. (A) AKAP13-dependent modulation of fibrotic responses in ventricular fibroblasts. (Left side) Stimulation of AT1-Rs by Ang-II enhances AKAP13 Rho-guanine nucleotide exchange factor (GEF) activity through a signaling pathway that involves Gα12. Active RhoA released from AKAP13 promotes several pro-fibrotic responses including myofibroblast differentiation, collagen production, TGFβ1 production, migration, and invasion. (Right side) Phosphorylation of AKAP13 by anchored PKA is known to promote 14-3-3 recruitment and inhibition of AKAP13 RhoGEF activity. PKA has also been shown to phosphorylate Rho guanine nucleotide dissociation inhibitor α (RhoGDIα), which favors its association with RhoA-GTP and RhoA inhibition. It remains to be established whether AKAP13-anchored PKA can mediate these two inhibitory responses in cardiac fibroblasts. Termination of cAMP signaling is mediated AKAP13-anchored PDE4. (B) AKAP12-dependent regulation of reactive oxygen species (ROS) production in cardiac fibroblasts. Binding of aldosterone to mineralocorticoid receptors induces their nuclear translocation and the activation of a transcriptional response that results in the downregulation of AKAP12 mRNA and protein. Suppression of AKAP12 expression leads to the downregulation of PGC-1α. This inhibits mitochondrial biogenesis and promotes the production of ROS and oxidative stress, a potent activator of pro-fibrotic signaling pathways.
Paper: The Role of Cyclic AMP Signaling in Cardiac Fibrosis. Marion Delaunay, et al. Cells. 2020 Jan;9(1):69. PMC7016856, Figure 3
Pathway figure: Fibrotic signaling pathways by PKA and AKAPs
